One subsystem of iAM_Pf480, a genome-scale metabolic model of Plasmodium falciparum 3D7: 4 reactions and 3 genes.
The model file names no subsystems; reactions are grouped by the subsystem or pathway that their identifiers have in BiGG, VMH, KEGG or MetaCyc, so a group may be only a fragment of its pathway.

1. 3-sulfino-alanine transaminase (irreversible), EC 2.6.1.1
   3-Sulfino-L-alanine + 2-Oxoglutarate + H+ <=> 3-Sulfinopyruvate + L-Glutamate  (cytosol)
   Genes: AspAT

2. L-Cysteate:2-oxoglutarate aminotransferase, EC 2.6.1.1
   L-Cysteate + 2-Oxoglutarate <=> 3-Sulfopyruvate + L-Glutamate  (cytosol)
   Genes: AspAT

3. 3-Mercaptolactate:NAD+ oxidoreductase irreversible, EC 1.1.1.27
   H+ + Mercaptopyruvate + NADH <=> 3-Mercaptolactate + NAD+  (cytosol)
   Genes: LDH

4. 3-mercaptopyruvate sulfurtransferase, EC 2.8.1.2
   Hydrogen cyanide + Mercaptopyruvate => H+ + Pyruvate + Thiocyanate  (cytosol)
   Genes: TUM1

Genes: AspAT, LDH, TUM1

Subsystem: Cysteine Metabolism